Organism: Pasteurella multocida (strain Pm70)

Sub-pathway: lipid IV(A) from (3R)-3-hydroxytetradecanoyl-[acyl-carrier-protein] and UDP-N-acetyl-alpha-D-glucosamine
Step 1 of 6: Acyl-[acyl-carrier-protein]--UDP-N-acetylglucosamine O-acyltransferase, gene lpxA (PM1996), UniProt Q9CJK8, EC 2.3.1.129
  a (3R)-hydroxyacyl-[ACP] + UDP-N-acetyl-alpha-D-glucosamine = a UDP-3-O-[(3R)-3-hydroxyacyl]-N-acetyl-alpha-D-glucosamine + holo-[ACP] [RHEA:67812]
  Location: Cytoplasm
  Evidence for the pathway: by sequence model
Step 2 of 6: UDP-3-O-acyl-N-acetylglucosamine deacetylase, gene lpxC (PM0148), UniProt Q9CPA5, EC 3.5.1.108
  a UDP-3-O-[(3R)-3-hydroxyacyl]-N-acetyl-alpha-D-glucosamine + H2O = a UDP-3-O-[(3R)-3-hydroxyacyl]-alpha-D-glucosamine + acetate [RHEA:67816]
  Cofactors: Zn(2+)
  Function: Catalyzes the hydrolysis of UDP-3-O-myristoyl-N-acetylglucosamine to form UDP-3-O-myristoylglucosamine and acetate, the committed step in lipid A biosynthesis.
  Evidence for the pathway: by sequence model
Step 4 of 6: UDP-2,3-diacylglucosamine hydrolase, gene lpxH (PM0102), UniProt Q9CPE3, EC 3.6.1.54
  UDP-2-N,3-O-bis[(3R)-3-hydroxytetradecanoyl]-alpha-D-glucosamine + H2O = 2-N,3-O-bis[(3R)-3-hydroxytetradecanoyl]-alpha-D-glucosaminyl 1-phosphate + UMP + 2 H(+) [RHEA:25213]
  Cofactors: Mn(2+)
  Location: Cell inner membrane; Peripheral membrane protein; Cytoplasmic side
  Function: Hydrolyzes the pyrophosphate bond of UDP-2,3-diacylglucosamine to yield 2,3-diacylglucosamine 1-phosphate (lipid X) and UMP by catalyzing the attack of water at the alpha-P atom. Involved in the biosynthesis of lipid A, a phosphorylated glycolipid that anchors the lipopolysaccharide to the outer membrane of the cell.
  Evidence for the pathway: by sequence model
Step 6 of 6: Tetraacyldisaccharide 4'-kinase, gene lpxK (PM0860), UniProt Q9CMG8, EC 2.7.1.130
  a lipid A disaccharide + ATP = a lipid IVA + ADP + H(+) [RHEA:67840]
  Function: Transfers the gamma-phosphate of ATP to the 4'-position of a tetraacyldisaccharide 1-phosphate intermediate (termed DS-1-P) to form tetraacyldisaccharide 1,4'-bis-phosphate (lipid IVA).
  Evidence for the pathway: by sequence model

Pathway: lipid IV(A) biosynthesis (glycolipid biosynthesis) in Pasteurella multocida (strain Pm70).
